# GlmR regulon

Organism: Shewanella denitrificans OS217
Source: RegPrecise 3
Regulator type: Transcription factor
Regulation mode: repressor
Size: 2 genes in 1 operons
Method: comparative genomics reconstruction; positions are relative to the first gene's start codon

Regulated operons:
Operon glmR-glmS
  Site: ATCTTTCGCTTCGAAACTT at -40 (score 6.2)
  glmR (Sden_3744): Transcriptional regulator of glmS gene, DeoR family
  glmS (Sden_3743): Glucosamine--fructose-6-phosphate aminotransferase [isomerizing] (EC 2.6.1.16)

Biological process: Lipopolysaccharide biosynthesis
Effector: Glucosamine-6-phosphate
Regulator family: DeoR
Regulator locus tag: Sden_3744
Regulog: GlmR - Shewanellaceae
